Organism: Homo sapiens
Source: PhosphoSitePlus regulatory sites

Modified sites with a known effect (12):
- Y72 phosphorylation: TKYHSDDyIKFLRSI | domain Hist_deacetyl | function: protein stabilization; intracellular localization | process: apoptosis, inhibited | note: inhibits ubiquitination | PMID 33976119
- K74 ubiquitylation: YHSDDYIkFLRSIRP | domain Hist_deacetyl | function: protein degradation | note: enhances vascular calcification | PMID 26832969
- K218 acetylation: LRDIGAGkGKYYAVN | domain Hist_deacetyl | function: enzymatic activity, inhibited | process: transcription, inhibited | PMID 16762839
- K220 acetylation: DIGAGKGkYYAVNYP | domain Hist_deacetyl | function: enzymatic activity, inhibited | process: transcription, inhibited | PMID 16762839
- S421 phosphorylation: IACEEEFsDSEEEGE | function: molecular association, regulation; enzymatic activity, induced | protein binding: SIN3A (induced) | PMID 11602581; 36082664
- S423 phosphorylation: CEEEFSDsEEEGEGG | function: molecular association, regulation; enzymatic activity, induced | protein binding: SIN3A (induced) | PMID 11602581; 36082664
- K432 acetylation: EEGEGGRkNSSNFKK | function: enzymatic activity, inhibited | process: transcription, inhibited | PMID 16762839
- K438 acetylation: RKNSSNFkKAKRVKT | function: enzymatic activity, inhibited | process: transcription, inhibited | PMID 16762839
- K439 acetylation: KNSSNFKkAKRVKTE | function: enzymatic activity, inhibited | process: transcription, inhibited | PMID 16762839
- K441 acetylation: SSNFKKAkRVKTEDE | function: enzymatic activity, inhibited | process: transcription, inhibited | PMID 16762839
- K444 sumoylation: FKKAKRVkTEDEKEK | process: cell cycle regulation; transcription, inhibited | PMID 11960997
- K476 sumoylation: KPEAKGVkEEVKLA_ | process: cell cycle regulation; transcription, inhibited | PMID 11960997

Protein: HDAC1 (histone deacetylase 1)
Protein type: DEACETYLASE; Deacetylase; EC 3.5.1.98; Hydrolase; Nuclear receptor co-regulator
UniProt: Q13547
